GGCX: pathway-derived functional interactions
Reactome functional interaction network. Organism: Homo sapiens.

GGCX acts on [catalysis] BGLAP, F10, F2, F7, F9, GAS6, PROC, PROS1, PROZ.